Organism: Homo sapiens
Category: Signaling

Proteins:
5'-nucleotidase (NT5E, P21589)

Compounds and other labels in the diagram:
1-Methylhistidine; 2,4-Toluenediamine

Pathway: Alanine 1510084330 (PW064420)